Organism: Azoarcus olearius

Sub-pathway: D-alanine from L-alanine
Step 1 of 1: Alanine racemase, gene alr (azo3925), UniProt A1KCI5, EC 5.1.1.1
  L-alanine = D-alanine [RHEA:20249]
  Cofactors: pyridoxal 5'-phosphate
  Evidence for the pathway: by sequence model

Pathway: D-alanine biosynthesis (amino-acid biosynthesis) in Azoarcus olearius.
